Amigo1
Organism: Mus musculus
Protein name: Amphoterin-induced protein 1

Receptors in cell-cell communication lists:
1. Gpr183 (G protein-coupled receptor 183): listed by NicheNet v1; predicted
2. Ptprk (Receptor-type tyrosine-protein phosphatase kappa): listed by NicheNet v1; predicted